Organism: Homo sapiens
Source: DisGeNet, disease

Members (3):
- DMPK, MBNL1, SCN4A

Category: Myotonic Phenomenon